EC 1.11.2.1: unspecific peroxygenase (BRENDA) (part 4 of 6)
Reaction: RH + H2O2 = ROH + H2O

kcat (continued):
- 283 s-1 for 2,2'-azinobis-(3-ethylbenzothiazoline-6-sulfonate) (at pH 4.5 in sodium phosphate/citrate buffer, in the presence of 5 mM benzyl alcohol, at 25°C); Cyclocybe aegerita [Ullrich 2004]
- 290 s-1 for H2O2 (at pH 7.0 and 20°C); Cyclocybe aegerita [Molina-Espeja 2014]
- 3 s-1 for Cyclohexanol (at pH 7.0 and 22°C); Coprinopsis cinerea [Peter 2014]
- 3-6 s-1 for veratryl alcohol (at pH 7.0, temperature not specified in the publication); Cyclocybe aegerita [Karich 2016]
- 307 s-1 for benzyl alcohol (recombinant enzyme from Saccharomyces cerevisiae, at pH 7.0 temperature not specified in the publication); Cyclocybe aegerita [Molina-Espeja 2015]
- 31 s-1 for Cyclohexanol (at pH 7.0 and 22°C); Marasmius rotula [Peter 2014]
- 322 s-1 for dimethylene-5-nitrobenzene (free enzyme, at pH 7.0, temperature not specified in the publication); Cyclocybe aegerita [Poraj-Kobielska 2015]
- 328 s-1 for 5-nitro-1,3-benzodioxole (mutant enzyme F12Y/A14V/R15G/A21D/V57A/L67F/V75I/I248V/F311L, at pH 4.4 and 30°C); Cyclocybe aegerita [Mate 2017]
- 329 s-1 for benzyl alcohol (at pH 7.0 and 20°C); Cyclocybe aegerita [Molina-Espeja 2014]
- 33 s-1 for Naphthalene (pH 5.5, 25°C); Marasmius rotula [Groebe 2011]
- 33 s-1 for tetrahydrofuran (in potassium phosphate buffer (50 mM, pH 7.0), at 23°C); Cyclocybe aegerita [Kinne 2009]
- 338 s-1 for 5-nitro-1,3-benzodioxole (recombinant enzyme from Saccharomyces cerevisiae, at pH 7.0, temperature not specified in the publication); Cyclocybe aegerita [Molina-Espeja 2015]
- 34 s-1 for veratryl alcohol (in sodium phosphate-citrate buffer at pH 7.0 and 25°C); Coprinellus radians [Anh 2007]
- 343 s-1 for 2,2'-azinobis(3-ethylbenzthiazoline-6-sulfonic acid) (mutant enzyme T120V/S226G/T320N, at pH 4.4 and 30°C); Cyclocybe aegerita [Mate 2017]
- 367 s-1 for H2O2 (at pH 7.0 in sodium phosphate/citrate buffer, at 25°C); Cyclocybe aegerita [Ullrich 2004]
- 367 s-1 for H2O2 (in sodium citrate buffer, pH 7.0, at 25°C); Cyclocybe aegerita [Kluge 2007]
- 37 s-1 for Cyclohexane (pH 5.6, 22°C); Cyclocybe aegerita [Peter 2013]
- 371 s-1 for diclofenac (polyvinylalcohol/polyethylenglycol-gel-immobilized enzyme, at pH 7.0, temperature not specified in the publication); Cyclocybe aegerita [Poraj-Kobielska 2015]
- 380 s-1 for 2,2'-azinobis(3-ethylbenzthiazoline-6-sulfonic acid) (mutant enzyme T120V/S226G/T320R, at pH 4.4 and 30°C); Cyclocybe aegerita [Mate 2017]
- 395 s-1 for 2,2'-azinobis(3-ethylbenzthiazoline-6-sulfonic acid) (mutant enzyme F12Y/A14V/R15GA21D/V57A/L67F/V75I/I248V/F311L, at pH 4.0, temperature not specified in the publication); Cyclocybe aegerita [Molina-Espeja 2016]
- 395 s-1 for 2,2'-azinobis(3-ethylbenzthiazoline-6-sulfonic acid) (recombinant enzyme from Saccharomyces cerevisiae, at pH 4.0, temperature not specified in the publication); Cyclocybe aegerita [Molina-Espeja 2015]
- 4.2 s-1 for trans-stilbene (at pH 7.0 and 24°C); Marasmius rotula [Aranda 2018a]
- 4.4 s-1 for isophorone (at pH 7.0 and 30°C); Chaetomium globosum [Aranda 2019]
- 4.56 s-1 for benzyl alcohol (at pH 7.0 and 25°C); Hypoxylon sp. EC38 [Rotilio 2021]
- 410 s-1 for ethylbenzene (pH not specified in the publication, temperature not specified in the publication); Cyclocybe aegerita [Kluge 2012]
- 42 s-1 for isophorone (at pH 7.0 and 30°C); Humicola insolens [Aranda 2019]
- 43 s-1 for Cyclohexane (at pH 7.0 and 22°C); Marasmius rotula [Peter 2014]
- 447 s-1 for H2O2 (mutant enzyme G241D/R257K, with 2,6-dimethoxyphenol as cosubstrate, at pH 7.0, temperature not specified in the publication); Cyclocybe aegerita [Molina-Espeja 2016]
- 457 s-1 for 1,4-dimethoxybenzene (free enzyme, at pH 7.0, temperature not specified in the publication); Cyclocybe aegerita [Poraj-Kobielska 2015]
- 47 s-1 for 5-nitro-1,3-benzodioxole (mutant enzyme F59Q/L60F/S159G, at pH 7.0 and 25°C); Thermothelomyces thermophilus [Knorrscheidt 2021a]
- 471 s-1 for H2O2 (in the presence of 5 mM benzyl alcohol, in sodium phosphate-citrate buffer at pH 7.0 and 25°C); Coprinellus radians [Anh 2007]
- 49 s-1 for veratryl alcohol (pH 5.5, 25°C); Marasmius rotula [Groebe 2011]
- 498 s-1 for 5-nitro-1,3-benzodioxole (recombinant enzyme from Pichia pastoris, at pH 7.0, temperature not specified in the publication); Cyclocybe aegerita [Molina-Espeja 2015]
- 5 s-1 for Cyclohexanol (at pH 7.0 and 22°C); Cyclocybe aegerita [Peter 2014]
- 524 s-1 for benzyl alcohol (recombinant enzyme from Pichia pastoris, at pH 7.0 temperature not specified in the publication); Cyclocybe aegerita [Molina-Espeja 2015]
- 546 s-1 for 2,2'-azinobis(3-ethylbenzthiazoline-6-sulfonic acid) (recombinant enzyme from Pichia pastoris, at pH 4.0, temperature not specified in the publication); Cyclocybe aegerita [Molina-Espeja 2015]
- 582 s-1 for diclofenac (free enzyme, at pH 7.0, temperature not specified in the publication); Cyclocybe aegerita [Poraj-Kobielska 2015]
- 59.4 s-1 for 5-nitro-1,3-benzodioxole (mutant enzyme F59Q/L60M/S159G/F154A, at pH 7.0 and 25°C); Thermothelomyces thermophilus [Knorrscheidt 2021a]
- 593 s-1 for 1,4-dimethoxybenzene (polyvinylalcohol/polyethylenglycol-gel-immobilized enzyme, at pH 7.0, temperature not specified in the publication); Cyclocybe aegerita [Poraj-Kobielska 2015]
- 6.6 s-1 for 4-hydroxy-trans-stilbene (at pH 7.0 and 24°C); Coprinopsis cinerea [Aranda 2018a]
- 6.73 s-1 for 2,2'-azinobis-(3-ethylbenzothiazoline-6-sulfonate) (at 25°C, pH not specified in the publication); Daldinia caldariorum [Linde 2020]
- 62 s-1 for benzyl alcohol (pH 5.5, 25°C); Marasmius rotula [Groebe 2011]
- 62.9 s-1 for benzyl alcohol (at 25°C, pH not specified in the publication); Achaetomiella virescens [Linde 2020]
- 63.7 s-1 for benzyl alcohol (mutant enzyme F88L, at 25°C, pH not specified in the publication); Achaetomiella virescens [Linde 2020]
- 676 s-1 for H2O2 (recombinant enzyme from Pichia pastoris, with benzyl alcohol as cosubstrate, at pH 7.0, temperature not specified in the publication); Cyclocybe aegerita [Molina-Espeja 2015]
- 68 s-1 for 2,6-dimethoxyphenol (mutant enzyme F12Y/A14V/R15GA21D/V57A/L67F/V75I/I248V/F311L, at pH 7.0, temperature not specified in the publication); Cyclocybe aegerita [Molina-Espeja 2016]
- 7.1 s-1 for 5-nitro-1,3-benzodioxole (wild type enzyme, at pH 7.0 and 25°C); Thermothelomyces thermophilus [Knorrscheidt 2021a]
- 7.15 s-1 for 3,4-dimethoxybenzyl alcohol (at pH 4.0 and 25°C); Hypoxylon sp. EC38 [Rotilio 2021]
- 70 s-1 for 2,6-dimethoxyphenol (pH 5.5, 25°C); Marasmius rotula [Groebe 2011]
- 72 s-1 for Cyclohexane (at pH 7.0 and 22°C); Cyclocybe aegerita [Peter 2014]
- 720 s-1 for 1,2-dimethoxy-4-(methoxymethyl)benzene (pH 5.6, 22°C); Cyclocybe aegerita [Peter 2013]
- 720 s-1 for methyl 3,4-dimethoxybenzyl ether (in potassium phosphate buffer (50 mM, pH 7.0), at 23°C); Cyclocybe aegerita [Kinne 2009]
- 76 s-1 for H2O2 (pH 5.5, 25°C); Marasmius rotula [Groebe 2011]
- 78 s-1 for Naphthalene (mutant enzyme G241D/R257K, at pH 7.0, temperature not specified in the publication); Cyclocybe aegerita [Molina-Espeja 2016]
- 8 s-1 for Benzene (pH 7.0, temperature not specified in the publication); Cyclocybe aegerita [Karich 2013]
- 8 s-1 for H2O2 (at pH 4.5 and 25°C); Hypoxylon sp. EC38 [Rotilio 2021]
- 8.1 s-1 for oleic acid (pH and temperature not specified in the publication); Chaetomium globosum [Aranda 2018b]
- 85 s-1 for veratryl alcohol (at pH 7.0 in sodium phosphate/citrate buffer, at 25°C); Cyclocybe aegerita [Ullrich 2004]
- 85 s-1 for veratryl alcohol (in sodium citrate buffer, pH 7.0, at 25°C); Cyclocybe aegerita [Kluge 2007]
- 85.7 s-1 for trans-stilbene (at pH 7.0 and 24°C); Cyclocybe aegerita [Aranda 2018a]
- 88 s-1 for veratryl alcohol (at pH 7.0 and 20°C); Cyclocybe aegerita [Molina-Espeja 2014]
- 9.1 s-1 for trans-stilbene (at pH 7.0 and 24°C); Coprinopsis cinerea [Aranda 2018a]
- 952 s-1 for 2,2'-azinobis(3-ethylbenzthiazoline-6-sulfonic acid) (mutant enzyme F12Y/A14V/R15G/A21D/V57A/L67F/V75I/I248V/F311L, at pH 4.4 and 30°C); Cyclocybe aegerita [Mate 2017]

kcat/KM:
- 0.0004 mM-1 s-1 for ethylbenzene (pH 5.0, 25°C); Sulfurisphaera tokodaii [Hayakawa 2014b]
- 0.0015 mM-1 s-1 for ethylbenzene (pH 7.0, 25°C); Sulfurisphaera tokodaii [Hayakawa 2014b]
- 0.0016 mM-1 s-1 for H2O2 (pH 7, 30°C, wild-type enzyme); Sulfurisphaera tokodaii [Hayakawa 2014a]
- 0.004 mM-1 s-1 for H2O2 (pH 5, 30°C, wild-type enzyme); Sulfurisphaera tokodaii [Hayakawa 2014a]
- 0.006 mM-1 s-1 for ethylbenzene (pH 10.0, 25°C); Sulfurisphaera tokodaii [Hayakawa 2014b]
- 0.006 mM-1 s-1 for H2O2 (pH 10, 30°C, wild-type enzyme); Sulfurisphaera tokodaii [Hayakawa 2014a]
- 0.0096 mM-1 s-1 for H2O2 (pH 10, 30°C, mutant enzyme F310A/F320Q); Sulfurisphaera tokodaii [Hayakawa 2014a]
- 0.0097 mM-1 s-1 for H2O2 (pH 5, 30°C, mutant enzyme F310A/F320Q); Sulfurisphaera tokodaii [Hayakawa 2014a]
- 0.011 mM-1 s-1 for H2O2 (pH 7, 30°C, mutant enzyme F310A/F320Q); Sulfurisphaera tokodaii [Hayakawa 2014a]
- 0.38 mM-1 s-1 for veratryl alcohol (mutant enzyme T158F, at 25°C, pH not specified in the publication); Achaetomiella virescens [Linde 2020]
- 0.39 mM-1 s-1 for Cyclohexanol (at pH 7.0 and 22°C); Coprinopsis cinerea [Peter 2014]
- 0.68 mM-1 s-1 for Naphthalene (mutant enzyme T158F, at 25°C, pH not specified in the publication); Achaetomiella virescens [Linde 2020]
- 0.75 mM-1 s-1 for veratryl alcohol (wild type enzyme, at 25°C, pH not specified in the publication); Achaetomiella virescens [Linde 2020]
- 0.97 mM-1 s-1 for Cyclohexanol (at pH 7.0 and 22°C); Cyclocybe aegerita [Peter 2014]
- 1.6 mM-1 s-1 for testosterone (at pH 7.0 and 22°C); Chaetomium globosum [Kiebist 2017]
- 1.7 mM-1 s-1 for Cyclohexanol (at pH 7.0 and 22°C); Marasmius rotula [Peter 2014]
- 10 mM-1 s-1 for 3,4-dimethoxybenzyl alcohol (at pH 4.0 and 25°C); Hypoxylon sp. EC38 [Rotilio 2021]
- 102.1 mM-1 s-1 for benzyl alcohol (mutant enzyme F88L, at 25°C, pH not specified in the publication); Achaetomiella virescens [Linde 2020]
- 11.6 mM-1 s-1 for veratryl alcohol (at pH 7.0, temperature not specified in the publication); Cyclocybe aegerita [Karich 2016]
- 11000 mM-1 s-1 for 2,2'-azinobis(3-ethylbenzthiazoline-6-sulfonic acid) (recombinant enzyme from Pichia pastoris, at pH 4.0, temperature not specified in the publication); Cyclocybe aegerita [Molina-Espeja 2015]
- 114.4 mM-1 s-1 for 2,2'-azinobis-(3-ethylbenzothiazoline-6-sulfonate) (wild type enzyme, at 25°C, pH not specified in the publication); Daldinia caldariorum [Linde 2020]
- 11424 mM-1 s-1 for 2,2'-azinobis(3-ethylbenzthiazoline-6-sulfonic acid) (mutant enzyme F12Y/A14V/R15G/A21D/V57A/L67F/V75I/I248V/F311L, at pH 4.4 and 30°C); Cyclocybe aegerita [Mate 2017]
- 12.2 mM-1 s-1 for Naphthalene (mutant enzyme F88L, at 25°C, pH not specified in the publication); Achaetomiella virescens [Linde 2020]
- 124 mM-1 s-1 for benzyl alcohol (recombinant enzyme from Saccharomyces cerevisiae, at pH 7.0 temperature not specified in the publication); Cyclocybe aegerita [Molina-Espeja 2015]
- 130 mM-1 s-1 for 1,4-dimethoxybenzene (polyvinylalcohol/polyethylenglycol-gel-immobilized enzyme, at pH 7.0, temperature not specified in the publication); Cyclocybe aegerita [Poraj-Kobielska 2015]
- 14.2 mM-1 s-1 for isophorone (at pH 7.0 and 30°C); Chaetomium globosum [Aranda 2019]
- 14.6 mM-1 s-1 for isophorone (at pH 7.0 and 30°C); Cyclocybe aegerita [Aranda 2019]
- 14.8 mM-1 s-1 for veratryl alcohol (wild type enzyme, at 25°C, pH not specified in the publication); Daldinia caldariorum [Linde 2020]
- 15 mM-1 s-1 for veratryl alcohol (recombinant enzyme from Saccharomyces cerevisiae, at pH 7.0, temperature not specified in the publication); Cyclocybe aegerita [Molina-Espeja 2015]
- 16 mM-1 s-1 for indole (at pH 7.0 and 25°C); Hypoxylon sp. EC38 [Rotilio 2021]
- 16.1 mM-1 s-1 for veratryl alcohol (mutant enzyme F88L, at 25°C, pH not specified in the publication); Achaetomiella virescens [Linde 2020]
- 160 mM-1 s-1 for 1,4-dimethoxybenzene (free enzyme, at pH 7.0, temperature not specified in the publication); Cyclocybe aegerita [Poraj-Kobielska 2015]
- 160 mM-1 s-1 for 2,6-dimethoxyphenol (mutant enzyme G241D/R257K, at pH 7.0, temperature not specified in the publication); Cyclocybe aegerita [Molina-Espeja 2016]
- 160 mM-1 s-1 for 5-nitro-1,3-benzodioxole (mutant enzyme F59Q/L60F/S159G, at pH 7.0 and 25°C); Thermothelomyces thermophilus [Knorrscheidt 2021a]
- 160 mM-1 s-1 for diclofenac (free enzyme, at pH 7.0, temperature not specified in the publication); Cyclocybe aegerita [Poraj-Kobielska 2015]
- 160 mM-1 s-1 for dimethylene-5-nitrobenzene (polyvinylalcohol/polyethylenglycol-gel-immobilized enzyme, at pH 7.0, temperature not specified in the publication); Cyclocybe aegerita [Poraj-Kobielska 2015]
- 160 mM-1 s-1 for H2O2 (at pH 7.0, temperature not specified in the publication); Cyclocybe aegerita [Karich 2016]
- 16000 mM-1 s-1 for 4-hydroxy-trans-stilbene (at pH 7.0 and 24°C); Cyclocybe aegerita [Aranda 2018a]
- 167 mM-1 s-1 for H2O2 (at pH 7.0, temperature not specified in the publication); Coprinopsis cinerea [Karich 2016]
- 17 mM-1 s-1 for veratryl alcohol (at pH 7.0 and 20°C); Cyclocybe aegerita [Molina-Espeja 2014]
- 174 mM-1 s-1 for benzyl alcohol (at pH 7.0 and 20°C); Cyclocybe aegerita [Molina-Espeja 2014]
- 176 mM-1 s-1 for veratryl alcohol (pH 5.5, 25°C); Marasmius rotula [Groebe 2011]
- 19 mM-1 s-1 for 5-nitro-1,3-benzodioxole (wild type enzyme, at pH 7.0 and 25°C); Thermothelomyces thermophilus [Knorrscheidt 2021a]
- 190 mM-1 s-1 for benzyl alcohol (recombinant enzyme from Pichia pastoris, at pH 7.0 temperature not specified in the publication); Cyclocybe aegerita [Molina-Espeja 2015]
- 191 mM-1 s-1 for 2,6-dimethoxyphenol (at pH 5.0 and 25°C); Hypoxylon sp. EC38 [Rotilio 2021]
- 2 mM-1 s-1 for Cyclohexane (pH 5.6, 22°C); Cyclocybe aegerita [Peter 2013]
- 2.2 mM-1 s-1 for Benzene (pH 7.0, temperature not specified in the publication); Cyclocybe aegerita [Karich 2013]
- 2.42 mM-1 s-1 for Naphthalene (wild type enzyme, at 25°C, pH not specified in the publication); Achaetomiella virescens [Linde 2020]
- 210 mM-1 s-1 for 5-nitro-1,3-benzodioxole (mutant enzyme F59Q/L60M/S159G/F154A, at pH 7.0 and 25°C); Thermothelomyces thermophilus [Knorrscheidt 2021a]
- 210 mM-1 s-1 for diclofenac (polyvinylalcohol/polyethylenglycol-gel-immobilized enzyme, at pH 7.0, temperature not specified in the publication); Cyclocybe aegerita [Poraj-Kobielska 2015]
- 211 mM-1 s-1 for H2O2 (at pH 7.0 and 20°C); Cyclocybe aegerita [Molina-Espeja 2014]
- 24.2 mM-1 s-1 for H2O2 (pH 5.5, 25°C); Marasmius rotula [Groebe 2011]
- 25.7 mM-1 s-1 for Naphthalene (in sodium phosphate-citrate buffer at pH 7.0 and 25°C); Coprinellus radians [Anh 2007]
- 250 mM-1 s-1 for 2-methyl-2-butene (pH 5.6, 22°C); Cyclocybe aegerita [Peter 2013]
- 250 mM-1 s-1 for 4-hydroxy-trans-stilbene (at pH 7.0 and 24°C); Marasmius rotula [Aranda 2018a]
- 2510 mM-1 s-1 for 2,2'-azinobis-(3-ethylbenzothiazoline-6-sulfonate) (in sodium phosphate-citrate buffer at pH 4.5 and 25°C); Coprinellus radians [Anh 2007]
- 269 mM-1 s-1 for benzyl alcohol (at pH 7.0 in sodium phosphate/citrate buffer, at 25°C); Cyclocybe aegerita [Ullrich 2004]
- 269 mM-1 s-1 for benzyl alcohol (in sodium citrate buffer, pH 7.0, at 25°C); Cyclocybe aegerita [Kluge 2007]
- 27 mM-1 s-1 for 5-nitro-1,3-benzodioxole (mutant enzyme L60F, at pH 7.0 and 25°C); Thermothelomyces thermophilus [Knorrscheidt 2021a]
- 270 mM-1 s-1 for trans-stilbene (at pH 7.0 and 24°C); Marasmius rotula [Aranda 2018a]
- 277 mM-1 s-1 for benzyl alcohol (in sodium phosphate-citrate buffer at pH 7.0 and 25°C); Coprinellus radians [Anh 2007]
- 279 mM-1 s-1 for H2O2 (at pH 7.0 in sodium phosphate/citrate buffer, at 25°C); Cyclocybe aegerita [Ullrich 2004]
- 279 mM-1 s-1 for H2O2 (in sodium citrate buffer, pH 7.0, at 25°C); Cyclocybe aegerita [Kluge 2007]
- 3 mM-1 s-1 for Pyridine (pH 5.6, 22°C); Cyclocybe aegerita [Peter 2013]
- 3.04 mM-1 s-1 for Pyridine (in 10 mM phosphate buffer (pH 7.0), temperature not specified in the publication); Cyclocybe aegerita [Ullrich 2008]
- 3.2 mM-1 s-1 for Cyclohexane (at pH 7.0 and 22°C); Coprinopsis cinerea [Peter 2014]
- 300 mM-1 s-1 for trans-stilbene (at pH 7.0 and 24°C); Coprinopsis cinerea [Aranda 2018a]
- 310 mM-1 s-1 for 5-nitro-1,3-benzodioxole (mutant enzyme L60F/S159G, at pH 7.0 and 25°C); Thermothelomyces thermophilus [Knorrscheidt 2021a]
- 32 mM-1 s-1 for veratryl alcohol (recombinant enzyme from Pichia pastoris, at pH 7.0, temperature not specified in the publication); Cyclocybe aegerita [Molina-Espeja 2015]
- 32.1 mM-1 s-1 for 2,2'-azinobis-(3-ethylbenzothiazoline-6-sulfonate) (mutant enzyme T158F, at 25°C, pH not specified in the publication); Achaetomiella virescens [Linde 2020]
- 320 mM-1 s-1 for 5-nitro-1,3-benzodioxole (at pH 6.5 and 20°C); Cyclocybe aegerita [Molina-Espeja 2014]
- 35.8 mM-1 s-1 for veratryl alcohol (at pH 7.0 in sodium phosphate/citrate buffer, at 25°C); Cyclocybe aegerita [Ullrich 2004]
- 35.8 mM-1 s-1 for veratryl alcohol (in sodium citrate buffer, pH 7.0, at 25°C); Cyclocybe aegerita [Kluge 2007]
- 350 mM-1 s-1 for 4-hydroxy-trans-stilbene (at pH 7.0 and 24°C); Coprinopsis cinerea [Aranda 2018a]
- 353 mM-1 s-1 for 2,2'-azinobis(3-ethylbenzthiazoline-6-sulfonic acid) (pH 4.5, 25°C); Marasmius rotula [Groebe 2011]
- 360 mM-1 s-1 for H2O2 (mutant enzyme G241D/R257K, with 2,6-dimethoxyphenol as cosubstrate, at pH 7.0, temperature not specified in the publication); Cyclocybe aegerita [Molina-Espeja 2016]
- 361 mM-1 s-1 for 2,6-dimethoxyphenol (at pH 7.0 in sodium phosphate/citrate buffer, at 25°C); Cyclocybe aegerita [Ullrich 2004]
- 361 mM-1 s-1 for 2,6-dimethoxyphenol (in sodium citrate buffer, pH 7.0, at 25°C); Cyclocybe aegerita [Kluge 2007]
- 375 mM-1 s-1 for 2,2'-azinobis-(3-ethylbenzothiazoline-6-sulfonate) (mutant enzyme F88L, at 25°C, pH not specified in the publication); Achaetomiella virescens [Linde 2020]
- 386 mM-1 s-1 for veratryl alcohol (in sodium phosphate-citrate buffer at pH 7.0 and 25°C); Coprinellus radians [Anh 2007]
- 392 mM-1 s-1 for H2O2 (in the presence of 5 mM benzyl alcohol, in sodium phosphate-citrate buffer at pH 7.0 and 25°C); Coprinellus radians [Anh 2007]
- 393 mM-1 s-1 for 5-nitro-1,3-benzodioxole (mutant enzyme T120V/S226G/T320R, at pH 4.4 and 30°C); Cyclocybe aegerita [Mate 2017]
- 400 mM-1 s-1 for Naphthalene (mutant enzyme F12Y/A14V/R15GA21D/V57A/L67F/V75I/I248V/F311L, at pH 7.0, temperature not specified in the publication); Cyclocybe aegerita [Molina-Espeja 2016]
- 405 mM-1 s-1 for propylbenzene (pH not specified in the publication, temperature not specified in the publication); Cyclocybe aegerita [Kluge 2012]
- 406 mM-1 s-1 for 5-nitro-1,3-benzodioxole (mutant enzyme F12Y/A14V/R15G/A21D/V57A/L67F/V75I/I248V/F311L, at pH 4.4 and 30°C); Cyclocybe aegerita [Mate 2017]
- 4100 mM-1 s-1 for trans-stilbene (at pH 7.0 and 24°C); Cyclocybe aegerita [Aranda 2018a]
- 42.5 mM-1 s-1 for Naphthalene (pH 5.5, 25°C); Marasmius rotula [Groebe 2011]
- 43 mM-1 s-1 for Cyclohexane (at pH 7.0 and 22°C); Marasmius rotula [Peter 2014]
- 442 mM-1 s-1 for H2O2 (recombinant enzyme from Pichia pastoris, with benzyl alcohol as cosubstrate, at pH 7.0, temperature not specified in the publication); Cyclocybe aegerita [Molina-Espeja 2015]
- 5.85 mM-1 s-1 for 2,6-dimethoxyphenol (in sodium phosphate-citrate buffer at pH 4.5 and 25°C); Coprinellus radians [Anh 2007]
- 500 mM-1 s-1 for 1,2-dimethoxy-4-(methoxymethyl)benzene (pH 5.6, 22°C); Cyclocybe aegerita [Peter 2013]
- 500 mM-1 s-1 for H2O2 (mutant enzyme F12Y/A14V/R15GA21D/V57A/L67F/V75I/I248V/F311L, with 2,6-dimethoxyphenol as cosubstrate, at pH 7.0, temperature not specified in the publication); Cyclocybe aegerita [Molina-Espeja 2016]
- 500 mM-1 s-1 for H2O2 (recombinant enzyme from Saccharomyces cerevisiae, with benzyl alcohol as cosubstrate, at pH 7.0, temperature not specified in the publication); Cyclocybe aegerita [Molina-Espeja 2015]
- 500 mM-1 s-1 for methyl 3,4-dimethoxybenzyl ether (in potassium phosphate buffer (50 mM, pH 7.0), at 23°C); Cyclocybe aegerita [Kinne 2009]
- 517 mM-1 s-1 for Naphthalene (in potassium phosphate buffer, pH 7.0, at 25°C); Cyclocybe aegerita [Kluge 2007]
- 520 mM-1 s-1 for Naphthalene (pH 5.6, 22°C); Cyclocybe aegerita [Peter 2013]
- 525 mM-1 s-1 for benzyl alcohol (pH 5.5, 25°C); Marasmius rotula [Groebe 2011]
- 529 mM-1 s-1 for 2,6-dimethoxyphenol (pH 5.5, 25°C); Marasmius rotula [Groebe 2011]
- 540 mM-1 s-1 for 2,6-dimethoxyphenol (mutant enzyme F12Y/A14V/R15GA21D/V57A/L67F/V75I/I248V/F311L, at pH 7.0, temperature not specified in the publication); Cyclocybe aegerita [Molina-Espeja 2016]
- 57.5 mM-1 s-1 for H2O2 (at pH 7.0, temperature not specified in the publication); Marasmius rotula [Karich 2016]
- 570 mM-1 s-1 for 2,2'-azinobis(3-ethylbenzthiazoline-6-sulfonic acid) (at pH 4.5 and 25°C); Hypoxylon sp. EC38 [Rotilio 2021]
- 570 mM-1 s-1 for 5-nitro-1,3-benzodioxole (at pH 7.0 and 25°C); Hypoxylon sp. EC38 [Rotilio 2021]
- 590 mM-1 s-1 for 5-nitro-1,3-benzodioxole (recombinant enzyme from Pichia pastoris, at pH 7.0, temperature not specified in the publication); Cyclocybe aegerita [Molina-Espeja 2015]
- 590 mM-1 s-1 for ethylbenzene (pH not specified in the publication, temperature not specified in the publication); Cyclocybe aegerita [Kluge 2012]
- 6 mM-1 s-1 for benzyl alcohol (at pH 7.0 and 25°C); Hypoxylon sp. EC38 [Rotilio 2021]
- 620 mM-1 s-1 for Naphthalene (mutant enzyme G241D/R257K, at pH 7.0, temperature not specified in the publication); Cyclocybe aegerita [Molina-Espeja 2016]
- 656 mM-1 s-1 for 2,2'-azinobis-(3-ethylbenzothiazoline-6-sulfonate) (wild type enzyme, at 25°C, pH not specified in the publication); Achaetomiella virescens [Linde 2020]
- 66.4 mM-1 s-1 for isophorone (at pH 7.0 and 30°C); Humicola insolens [Aranda 2019]
- 66.8 mM-1 s-1 for Naphthalene (wild type enzyme, at 25°C, pH not specified in the publication); Daldinia caldariorum [Linde 2020]
- 67 mM-1 s-1 for oleic acid (pH and temperature not specified in the publication); Marasmius rotula [Aranda 2018b]
- 690 mM-1 s-1 for 2,2'-azinobis(3-ethylbenzthiazoline-6-sulfonic acid) (mutant enzyme G241D/R257K, at pH 4.0, temperature not specified in the publication); Cyclocybe aegerita [Molina-Espeja 2016]
- 700 mM-1 s-1 for 5-nitro-1,3-benzodioxole (recombinant enzyme from Saccharomyces cerevisiae, at pH 7.0, temperature not specified in the publication); Cyclocybe aegerita [Molina-Espeja 2015]
- 72 mM-1 s-1 for Cyclohexane (at pH 7.0 and 22°C); Cyclocybe aegerita [Peter 2014]
- 748 mM-1 s-1 for 5-nitro-1,3-benzodioxole (mutant enzyme T120V/S226G/T320N, at pH 4.4 and 30°C); Cyclocybe aegerita [Mate 2017]
- 760 mM-1 s-1 for oleic acid (pH and temperature not specified in the publication); Chaetomium globosum [Aranda 2018b]
- 7670 mM-1 s-1 for 2,2'-azinobis(3-ethylbenzthiazoline-6-sulfonic acid) (in sodium citrate buffer, pH 4.5, at 25°C); Cyclocybe aegerita [Kluge 2007]
- 7670 mM-1 s-1 for 2,2'-azinobis-(3-ethylbenzothiazoline-6-sulfonate) (at pH 4.5 in sodium phosphate/citrate buffer, in the presence of 5 mM benzyl alcohol, at 25°C); Cyclocybe aegerita [Ullrich 2004]
- 7982 mM-1 s-1 for 2,2'-azinobis(3-ethylbenzthiazoline-6-sulfonic acid) (mutant enzyme T120V/S226G/T320N, at pH 4.4 and 30°C); Cyclocybe aegerita [Mate 2017]
- 8.9 mM-1 s-1 for benzyl alcohol (wild type enzyme, at 25°C, pH not specified in the publication); Achaetomiella virescens [Linde 2020]
- 81 mM-1 s-1 for dimethylene-5-nitrobenzene (free enzyme, at pH 7.0, temperature not specified in the publication); Cyclocybe aegerita [Poraj-Kobielska 2015]
- 82.4 mM-1 s-1 for benzyl alcohol (mutant enzyme T158F, at 25°C, pH not specified in the publication); Achaetomiella virescens [Linde 2020]
- 8200 mM-1 s-1 for 2,2'-azinobis(3-ethylbenzthiazoline-6-sulfonic acid) (mutant enzyme F12Y/A14V/R15GA21D/V57A/L67F/V75I/I248V/F311L, at pH 4.0, temperature not specified in the publication); Cyclocybe aegerita [Molina-Espeja 2016]
- 8200 mM-1 s-1 for 2,2'-azinobis(3-ethylbenzthiazoline-6-sulfonic acid) (recombinant enzyme from Saccharomyces cerevisiae, at pH 4.0, temperature not specified in the publication); Cyclocybe aegerita [Molina-Espeja 2015]
- 8800 mM-1 s-1 for 2,2'-azinobis(3-ethylbenzthiazoline-6-sulfonic acid) (at pH 4.4 and 20°C); Cyclocybe aegerita [Molina-Espeja 2014]
- 8891 mM-1 s-1 for 2,2'-azinobis(3-ethylbenzthiazoline-6-sulfonic acid) (mutant enzyme T120V/S226G/T320R, at pH 4.4 and 30°C); Cyclocybe aegerita [Mate 2017]
- 90 mM-1 s-1 for benzyl alcohol (wild type enzyme, at 25°C, pH not specified in the publication); Daldinia caldariorum [Linde 2020]

Specific activity:
- 0.83 µmol/min/mg (culture liquid, using veratryl alcohol as substrate, at pH 7.0 and 25°C); Coprinellus radians [Anh 2007]
- 103 µmol/min/mg (major enzyme form P III, after 44fold purification, using veratryl alchol as substrate, pH and temperature not specified in the publication); Cyclocybe aegerita [Ullrich 2009]
- 117 µmol/min/mg (using 3,4-dimethoxybenzyl alcohol as substrate, at 23°C, pH not specified in the publication); Cyclocybe aegerita [Kinne 2010]
- 117 µmol/min/mg (using 3,4-dimethoxybenzyl alcohol as substrate, pH 7.0, 23°C); Cyclocybe aegerita [Kinne 2009]
- 165 µmol/min/mg (peroxidase isozyme P II, after 55fold purification, at pH 7.0 in sodium citrate/phosphate buffer, using veratryl alcohol as substrate, at 25°C); Cyclocybe aegerita [Ullrich 2004]
- 167 µmol/min/mg (peroxidase isozyme P I, after 56fold purification, at pH 7.0 in sodium citrate/phosphate buffer, using veratryl alcohol as substrate, at 25°C); Cyclocybe aegerita [Ullrich 2004]
- 217 µmol/min/mg (purified enzyme, using naphthalene as substrate, pH and temperature not specified in the publication); Cyclocybe aegerita [Kluge 2009]
- 234.2 µmol/min/mg (purified peroxidase, at pH 7.0 in sodium citrate/phosphate buffer, using benzyl alcohol as substrate, at 25°C); Cyclocybe aegerita [Ullrich 2004]
- 236.7 µmol/min/mg (purified peroxidase, at pH 7.0 in sodium citrate/phosphate buffer, using benzaldehyde as substrate, at 25°C); Cyclocybe aegerita [Ullrich 2004]
- 26 µmol/min/mg (with veratryl alcohol as substrate, at pH 5.5 and 23°C); Marasmius rotula [Ullrich 2018]
- 295.7 µmol/min/mg (purified peroxidase, at pH 5.0 in sodium citrate/phosphate buffer, using 2,2'-azinobis-(3-ethylbenzothiazoline-6-sulfonate) as substrate, at 25°C); Cyclocybe aegerita [Ullrich 2004]
- 3 µmol/min/mg (peroxidase from culture liquid, at pH 7.0 in sodium citrate/phosphate buffer, using veratryl alcohol as substrate, at 25°C); Cyclocybe aegerita [Ullrich 2004]
- 30.6 µmol/min/mg (36.7fold purified enzyme fraction P II, using veratryl alcohol as substrate, at pH 7.0 and 25°C); Coprinellus radians [Anh 2007]
- 31.5 µmol/min/mg (37.8fold purified enzyme fraction P I, using veratryl alcohol as substrate, at pH 7.0 and 25°C); Coprinellus radians [Anh 2007]
- 35 µmol/min/mg (using veratryl alcohol as substrate, in 50 mM potassium phosphate buffer (pH 7.0), at 22°C over 15 min); Coprinellus radians [Aranda 2010]
- 354.3 µmol/min/mg (purified peroxidase, at pH 2.75 in phosphate buffer, using monochlorodimedone (Br-) as substrate, at 25°C); Cyclocybe aegerita [Ullrich 2004]
- 38.5 µmol/min/mg (46.2fold purified enzyme fraction P III, using veratryl alcohol as substrate, at pH 7.0 and 25°C); Coprinellus radians [Anh 2007]
- 62 µmol/min/mg (using veratryl alcohol as substrate, in 50 mM potassium phosphate buffer (pH 7.0), at 22°C over 15 min); Cyclocybe aegerita [Aranda 2010]
- 71.8 µmol/min/mg (purified peroxidase, at pH 2.75 in phosphate buffer, using monochlorodimedone (Cl-) as substrate, at 25°C); Cyclocybe aegerita [Ullrich 2004]
- 74.8 µmol/min/mg (purified enzyme, using veratryl alcohol as substrate, at pH 7.0 and 25°C); Cyclocybe aegerita [Kluge 2007]
- 74.8 µmol/min/mg (purified enzyme, using veratryl alcohol as substrate, pH and temperature not specified in the publication); Cyclocybe aegerita [Kluge 2009]
- 75 µmol/min/mg (isoform P II, using veratryl alcohol as substrate, pH 7.0, temperature not specified in the publication); Cyclocybe aegerita [Ullrich 2008]
- 77 µmol/min/mg (major enzyme form P I, after 33fold purification, using veratryl alchol as substrate, pH and temperature not specified in the publication); Cyclocybe aegerita [Ullrich 2009]
- 94 µmol/min/mg (major enzyme form P II, after 40fold purification, using veratryl alchol as substrate, pH and temperature not specified in the publication); Cyclocybe aegerita [Ullrich 2009]
- 99.6 µmol/min/mg (purified peroxidase, at pH 7.0 in sodium citrate/phosphate buffer, using 2,6-dimethoxyphenol as substrate, at 25°C); Cyclocybe aegerita [Ullrich 2004]
- 99.6 µmol/min/mg (with veratryl alcohol as substrate, at pH 7.0 and 23°C); Cyclocybe aegerita [Ullrich 2018]

References:
[Ullrich 2004] Ullrich, R.; Nuske, J.; Scheibner, K.; Spantzel, J.; Hofrichter, M. Novel haloperoxidase from the agaric basidiomycete Agrocybe aegerita oxidizes aryl alcohols and aldehydes (2004), Appl. Environ. Microbiol., 70, 4575-4581.
[Anh 2007] Anh, D.H.; Ullrich, R.; Benndorf, D.; Svatos, A.; Muck, A.; Hofrichter, M. The coprophilous mushroom Coprinus radians secretes a haloperoxidase that catalyzes aromatic peroxygenation (2007), Appl. Environ. Microbiol., 73, 5477-5485.
[Kluge 2007] Kluge, M.G.; Ullrich, R.; Scheibner, K.; Hofrichter, M. Spectrophotometric assay for detection of aromatic hydroxylation catalyzed by fungal haloperoxidase-peroxygenase (2007), Appl. Microbiol. Biotechnol., 75, 1473-1478.
[Kluge 2009] Kluge, M.; Ullrich, R.; Dolge, C.; Scheibner, K.; Hofrichter, M. Hydroxylation of naphthalene by aromatic peroxygenase from Agrocybe aegerita proceeds via oxygen transfer from H2O2 and intermediary epoxidation (2009), Appl. Microbiol. Biotechnol., 81, 1071-1076.
[Kinne 2010] Kinne, M.; Zeisig, C.; Ullrich, R.; Kayser, G.; Hammel, K.E.; Hofrichter, M. Stepwise oxygenations of toluene and 4-nitrotoluene by a fungal peroxygenase (2010), Biochem. Biophys. Res. Commun., 397, 18-21.
[Aranda 2010] Aranda, E.; Ullrich, R.; Hofrichter, M. Conversion of polycyclic aromatic hydrocarbons, methyl naphthalenes and dibenzofuran by two fungal peroxygenases (2010), Biodegradation, 21, 267-281.
[Ullrich 2009] Ullrich, R.; Liers, C.; Schimpke, S.; Hofrichter, M. Purification of homogeneous forms of fungal peroxygenase (2009), Biotechnol. J., 4, 1619-1626.
[Ullrich 2008] Ullrich, R.; Dolge, C.; Kluge, M.; Hofrichter, M. Pyridine as novel substrate for regioselective oxygenation with aromatic peroxygenase from Agrocybe aegerita (2008), FEBS Lett., 582, 4100-4106.
[Kinne 2009] Kinne, M.; Poraj-Kobielska, M.; Ralph, S.A.; Ullrich, R.; Hofrichter, M.; Hammel, K.E. Oxidative cleavage of diverse ethers by an extracellular fungal peroxygenase (2009), J. Biol. Chem., 284, 29343-29349.
[Groebe 2011] Groebe, G.; Ullrich, R.; Pecyna, M.J.; Kapturska, D.; Friedrich, S.; Hofrichter, M.; Scheibner, K. High-yield production of aromatic peroxygenase by the agaric fungus Marasmius rotula (2011), AMB Express, 1, 31.
[Karich 2013] Karich, A.; Kluge, M.; Ullrich, R.; Hofrichter, M. Benzene oxygenation and oxidation by the peroxygenase of Agrocybe aegerita (2013), AMB Express, 3, 5.
[Peter 2013] Peter, S.; Kinne, M.; Ullrich, R.; Kayser, G.; Hofrichter, M. Epoxidation of linear, branched and cyclic alkenes catalyzed by unspecific peroxygenase (2013), Enzyme Microb. Technol., 52, 370-376.
[Hayakawa 2014a] Hayakawa, S.; Matsumura, H.; Nakamura, N.; Yohda, M.; Ohno, H. Identification of the rate-limiting step of the peroxygenase reactions catalyzed by the thermophilic cytochrome P450 from Sulfolobus tokodaii strain 7 (2014), FEBS J., 281, 1409-1416.
[Kluge 2012] Kluge, M.; Ullrich, R.; Scheibner, K.; Hofrichter, M. Stereoselective benzylic hydroxylation of alkylbenzenes and epoxidation of styrene derivatives catalyzed by the peroxygenase of Agrocybe aegerita (2012), Green Chem., 14, 440-446.
[Molina-Espeja 2014] Molina-Espeja, P.; Garcia-Ruiz, E.; Gonzalez-Perez, D.; Ullrich, R.; Hofrichter, M.; Alcalde, M. Directed evolution of unspecific peroxygenase from Agrocybe aegerita (2014), Appl. Environ. Microbiol., 80, 3496-3507 .
[Poraj-Kobielska 2015] Poraj-Kobielska, M.; Peter, S.; Leonhardt, S.; Ullrich, R.; Scheibner, K.; Hofrichter, M. Immobilization of unspecific peroxygenases (EC 1.11.2.1) in PVA/PEG gel and hollow fiber modules (2015), Biochem. Eng. J., 98, 144-150 .
[Molina-Espeja 2016] Molina-Espeja, P.; Canellas, M.; Plou, F.J.; Hofrichter, M.; Lucas, F.; Guallar, V.; Alcalde, M. Synthesis of 1-naphthol by a natural peroxygenase engineered by directed evolution (2016), ChemBioChem, 17, 341-349 .
[Kiebist 2017] Kiebist, J.; Schmidtke, K.U.; Zimmermann, J.; Kellner, H.; Jehmlich, N.; Ullrich, R.; Zaender, D.; Hofrichter, M.; Scheibner, K. A peroxygenase from Chaetomium globosum catalyzes the selective oxygenation of testosterone (2017), ChemBioChem, 18, 563-569 .
[Molina-Espeja 2015] Molina-Espeja, P.; Ma, S.; Mate, D.M.; Ludwig, R.; Alcalde, M. Tandem-yeast expression system for engineering and producing unspecific peroxygenase (2015), Enzyme Microb. Technol., 73-74, 29-33 .
[Peter 2014] Peter, S.; Karich, A.; Ullrich, R.; Groebe, G.; Scheibner, K.; Hofrichter, M. Enzymatic one-pot conversion of cyclohexane into cyclohexanone Comparison of four fungal peroxygenases (2014), J. Mol. Catal. B, 103, 47-51 .
[Karich 2016] Karich, A.; Scheibner, K.; Ullrich, R.; Hofrichter, M. Exploring the catalase activity of unspecific peroxygenases and the mechanism of peroxide-dependent heme destruction (2016), J. Mol. Catal. B, 134, 238-246 .
[Mate 2017] Mate, D.M.; Palomino, M.A.; Molina-Espeja, P.; Martin-Diaz, J.; Alcalde, M. Modification of the peroxygenative peroxidative activity ratio in the unspecific peroxygenase from Agrocybe aegerita by structure-guided evolution (2017), Protein Eng. Des. Sel., 30, 191-198 .
[Hayakawa 2014b] Hayakawa, S.; Matsumura, H.; Nakamura, N.; Yohda, M.; Ohno, H. Identification of the rate-limiting step of the peroxygenase reactions catalyzed by the thermophilic cytochrome P450 from Sulfolobus tokodaii strain 7 (2014), FEBS J., 281, 1409-1416 .
[Rotilio 2021] Rotilio, L.; Swoboda, A.; Ebner, K.; Rinnofner, C.; Glieder, A.; Kroutil, W.; Mattevi, A. Structural and biochemical studies enlighten the unspecific peroxygenase from Hypoxylon sp. EC38 as an efficient oxidative biocatalyst (2021), ACS Catal., 11, 11511-11525 .
[Knorrscheidt 2021a] Knorrscheidt, A.; Soler, J.; Huenecke, N.; Puellmann, P.; Garcia-Borras, M.; Weissenborn, M.J. Accessing chemo- and regioselective benzylic and aromatic oxidations by protein engineering of an unspecific peroxygenase (2021), ACS Catal., 11, 7327-7338 .
[Linde 2020] Linde, D.; Olmedo, A.; Gonzalez-Benjumea, A.; Estevez, M.; Renau-Minguez, C.; Carro, J.; Fernandez-Fueyo, E.; Gutierrez, A.; Martinez, A. Two new unspecific peroxygenases from heterologous expression of fungal genes in Escherichia coli (2020), Appl. Environ. Microbiol., 86, e02899-19 .
[Aranda 2018a] Aranda, C.; Ullrich, R.; Kiebist, J.; Scheibner, K.; Del Rio, J.; Hofrichter, M.; Martinez, A.; Gutierrez, A. Selective synthesis of the resveratrol analogue 4,4'-dihydroxy-trans-stilbene and stilbenoids modification by fungal peroxygenases (2018), Catal. Sci. Technol., 8, 2394-2401 .
[Aranda 2019] Aranda, C.; Municoy, M.; Guallar, V.; Kiebist, J.; Scheibner, K.; Ullrich, R.; Del Rio, J.; Hofrichter, M.; Martinez, A.; Gutierrez, A. Selective synthesis of 4-hydroxyisophorone and 4-ketoisophorone by fungal peroxygenases (2019), Catal. Sci. Technol., 9, 1398-1405 .
[Aranda 2018b] Aranda, C.; Olmedo, A.; Kiebist, J.; Scheibner, K.; del Rio, J.; Martinez, A.; Gutierrez, A. Selective epoxidation of fatty acids and fatty acid methyl esters by fungal peroxygenases (2018), ChemCatChem, 10, 3964-3968 .
[Ullrich 2018] Ullrich, R.; Poraj-Kobielska, M.; Scholze, S.; Halbout, C.; Sandvoss, M.; Pecyna, M.J.; Scheibner, K.; Hofrichter, M. Side chain removal from corticosteroids by unspecific peroxygenase (2018), J. Inorg. Biochem., 183, 84-93 .